Kcnj11 (MGI:MGI:107501)
GO-CAM causal activity model. Organism: Mus musculus.

Annotated activities:
- Kcnj11 has protein binding; input Ank2; occurs in heart left ventricle [physical interaction: PMID 20610380]
Other statements:
- Kcnj11 (located in T-tubule (part of heart ventricle; part of cardiac muscle cell)) [direct assay: PMID 20610380]
- Kcnj11 (located in plasma membrane) [direct assay: PMID 16085792]